MNXR163364: Acyl-CoA Oxidase

Reaction: hexanoyl-CoA + ubiquinone-10 = (2E)-hexenoyl-CoA + ubiquinol-10
Mass and charge balanced.
Compounds:
- hexanoyl-CoA (MNXM1103616; chebi:62620), C27H42N7O17P3S, charge -4, SMILES CCCCCC(=O)SCCNC(=O)CCNC(=O)[C@H](O)C(C)(C)COP(=O)([O-])OP(=O)([O-])OC[C@H]1O[C@@H](N2C=NC3=C2N=CN=C3N)[C@H](O)[C@@H]1OP(=O)([O-])[O-]
- ubiquinone-10 (MNXM1364539; chebi:46245), C59H90O4, charge 0, SMILES COC1=C(OC)C(=O)C(C/C=C(\C)CC/C=C(\C)CC/C=C(\C)CC/C=C(\C)CC/C=C(\C)CC/C=C(\C)CC/C=C(\C)CC/C=C(\C)CC/C=C(\C)CCC=C(C)C)=C(C)C1=O
- (2E)-hexenoyl-CoA (MNXM1104717; chebi:62077), C27H40N7O17P3S, charge -4, SMILES CCC/C=C/C(=O)SCCNC(=O)CCNC(=O)[C@H](O)C(C)(C)COP(=O)([O-])OP(=O)([O-])OC[C@H]1O[C@@H](N2C=NC3=C2N=CN=C3N)[C@H](O)[C@@H]1OP(=O)([O-])[O-]
- ubiquinol-10 (MNXM1108515; chebi:64183), C59H92O4, charge 0, SMILES COC1=C(O)C(C)=C(C/C=C(\C)CC/C=C(\C)CC/C=C(\C)CC/C=C(\C)CC/C=C(\C)CC/C=C(\C)CC/C=C(\C)CC/C=C(\C)CC/C=C(\C)CCC=C(C)C)C(O)=C1OC

The same reaction in each source database:
- BiGG r1450 (Acyl-CoA Oxidase): Ubiquinol-10 + Trans-Hex-2-enoyl-CoA = Ubiquinone-10 + Hexanoyl-CoA (n-C6:0CoA)
- VMH r1450: ubiquinone-10 + Hexanoyl-CoA (n-C6:0CoA) => Ubiquinol-10 + trans-Hex-2-enoyl-CoA
